MNXR162119: Phospholipase D (16:1(9Z)/16:1(9Z)) (phosphatidylcholine)

Reaction: Phosphatidylcholine(16:1(9Z)/16:1(9Z)) (MNXM1093732) + H2O (WATER) = 1,2-dihexadec-9-enoyl-sn-glycerol 3-phosphate (MNXM90510) + choline (MNXM90)
Not balanced or not checked.
Compounds:
- Phosphatidylcholine(16:1(9Z)/16:1(9Z)) (MNXM1093732; biggM:pc161)
- H2O (WATER; mnx:WATER), H2O, charge 0, SMILES [H]O[H]
- 1,2-dihexadec-9-enoyl-sn-glycerol 3-phosphate (MNXM90510; biggM:pa161), C35H64O8P, charge -1, SMILES CCCCCCC=CCCCCCCCC(=O)OCC(COP(=O)([O-])O)OC(=O)CCCCCCCC=CCCCCCC
- choline (MNXM90; chebi:15354), C5H14NO, charge 1, SMILES C[N+](C)(C)CCO

The same reaction in each source database:
- BiGG PLDPC_HDE_HDE_c (Phospholipase D (16:1(9Z)/16:1(9Z)) (phosphatidylcholine)): Choline C5H14NO + H+ + 1,2-dihexadec-9-enoyl-sn-glycerol 3-phosphate = H2O H2O + Phosphatidylcholine(16:1(9Z)/16:1(9Z))
